Organism: Escherichia coli O127:H6 (strain E2348/69 / EPEC)

Sub-pathway: UMP from uracil
Step 1 of 1: Uracil phosphoribosyltransferase, gene upp (E2348C_2723), UniProt B7UGN6, EC 2.4.2.9
  UMP + diphosphate = 5-phospho-alpha-D-ribose 1-diphosphate + uracil [RHEA:13017]
  Cofactors: Mg(2+)
  Regulation: Allosterically activated by GTP.
  Function: Catalyzes the conversion of uracil and 5-phospho-alpha-D-ribose 1-diphosphate (PRPP) to UMP and diphosphate.
  Evidence for the pathway: by sequence model

Pathway: UMP biosynthesis via salvage pathway (pyrimidine metabolism) in Escherichia coli O127:H6 (strain E2348/69 / EPEC).
